Glypican 3 network
Signed pathway graph from NCI-PID. Organism: Homo sapiens.

GPC3 promotes (+) skeletal system development (process); embryonic digit morphogenesis (process); kidney development (process)
BMP4 promotes (+) skeletal system development (process); embryonic digit morphogenesis (process)
SHH Np/Cholesterol/GPC3 is a complex of GPC3, PTCH1, SHH Np/Cholesterol
SHH Np/Cholesterol/GPC3 activates or gives rise to (+) SHH Np/Cholesterol/GPC3
SHH Np/Cholesterol/GPC3 promotes (+) degradation (process)
SHH Np/Cholesterol/PTCH1 is a complex of GPC3, PTCH1, SHH Np/Cholesterol
FGF7 promotes (+) kidney development (process)
GPC3 heterodimer is a complex of FURIN, GPC3
GPC3 heterodimer activates or gives rise to (+) JNK1-2-active; Non-canonical Wnts
JNK1-2 activates or gives rise to (+) JNK1-2-active
JNK1-2-active promotes (+) apoptosis (process)

Genes (6): BMP4, FGF7, FURIN, GPC3, PTCH1, SHH